pinosylvin
Oncorhynchus mykiss, Comparative Toxicogenomics Database, MeSH C049032

Interactions in context:
- pinosylvin binds to and results in decreased activity of ESR1 protein (PMID 18348622)
